Receptor: GJC1
Organism: Homo sapiens
Protein name: Gap junction gamma-1 protein

Ligands in cell-cell communication lists:
1. GJC1 (Gap junction gamma-1 protein): listed by CellChatDB v2, CellPhoneDB v5, NeuronChatDB; GAP signalling; cell-cell contact; Adhesion by GAP junction; gap-gap; Gap junction protein; PMID 32532966, 15094344
2. GJA3 (Gap junction alpha-3 protein): listed by CellChatDB v2, CellPhoneDB v5; GAP signalling; cell-cell contact; Adhesion by GAP junction; gap-gap; PMID 32532966, 15094344
3. Calcium: listed by MEBOCOST; metabolite channel
4. Octanol: listed by MetaLinksDB; metabolite inhibition